RHEA:23948: 4-hydroxybutyrate dehydrogenase

Enzyme classification: EC 1.1.1.61, 4-hydroxybutyrate dehydrogenase
Equation: 4-hydroxybutanoate + NAD(+) = succinate semialdehyde + NADH + H(+)
Left side:
- 4-hydroxybutanoate [4-hydroxybutyrate]: CHEBI:16724; formula C4H7O3, charge -1; SMILES O=C([O-])CCCO
- NAD(+) [NAD(1−)]: CHEBI:57540; formula C21H26N7O14P2, charge -1; SMILES NC(=O)c1ccc[n+]([C@@H]2O[C@H](COP(=O)([O-])OP(=O)([O-])OC[C@H]3O[C@@H](n4cnc5c(N)ncnc54)[C@H](O)[C@@H]3O)[C@@H](O)[C@H]2O)c1
Right side:
- succinate semialdehyde [4-oxobutanoate]: CHEBI:57706; formula C4H5O3, charge -1; SMILES O=CCCC(=O)[O-]
- NADH [NADH(2−)]: CHEBI:57945; formula C21H27N7O14P2, charge -2; SMILES NC(=O)C1=CN([C@@H]2O[C@H](COP(=O)([O-])OP(=O)([O-])OC[C@H]3O[C@@H](n4cnc5c(N)ncnc54)[C@H](O)[C@@H]3O)[C@@H](O)[C@H]2O)C=CC1
- H(+) [hydron]: CHEBI:15378; formula H, charge 1; SMILES [H+]
Reaction SMILES (left to right): O=C([O-])CCCO.NC(=O)C1=CC=C[N+]([C@@H]2O[C@H](COP(=O)([O-])OP(=O)([O-])OC[C@H]3O[C@@H](N4C=NC5=C4N=CN=C5N)[C@H](O)[C@@H]3O)[C@@H](O)[C@H]2O)=C1>>O=CCCC(=O)[O-].NC(=O)C1=CN([C@@H]2O[C@H](COP(=O)([O-])OP(=O)([O-])OC[C@H]3O[C@@H](N4C=NC5=C4N=CN=C5N)[C@H](O)[C@@H]3O)[C@@H](O)[C@H]2O)C=CC1.[H+]
Status: approved, chemically balanced.
Gene Ontology function: GO:0047577 4-hydroxybutyrate dehydrogenase activity
Cross-references: EcoCyc 4-HYDROXYBUTYRATE-DEHYDROGENASE-RXN; MetaCyc 4-HYDROXYBUTYRATE-DEHYDROGENASE-RXN; KEGG R01644

Enzymes curated in Swiss-Prot (3 proteins, 3 organisms):
- Clostridium kluyveri (strain ATCC 8527 / DSM 555 / NBRC 12016 / NCIMB 10680 / K1): 4hbD, 4-hydroxybutyrate dehydrogenase (P38945; physiological direction right-to-left; experimental; PMID:7606170, PMID:8328804, PMID:8550525)
- Cupriavidus necator (Alcaligenes eutrophus) (Ralstonia eutropha): gbd, 4-hydroxybutyrate dehydrogenase (Q59104; experimental; PMID:31981617)
- Escherichia coli (strain K12): yihU, 3-sulfolactaldehyde reductase (P0A9V8; experimental; PMID:19372223)

Literature: PMID:15027565, PMID:31981617, PMID:14427301, PMID:19372223
